Relations of Homo sapiens SLC22A6 in Comparative Toxicogenomics Database, through Pathway Commons
Gene-to-gene relations here were derived automatically, often by joining two papers through a shared chemical. They need not mean that one gene acts on the other.

SLC22A6 catalyses a step that follows the step catalysed by ABCC4 [PMID 16857889, 18364470, 25448811].
SLC22A6 catalyses a step that precedes the step catalysed by AMACR [PMID 12388633, 17680641, 17684125]; AOX1 [PMID 16098483, 20444863, 27377006, 28890383]; CMPK1 [PMID 21128666, 25448811, 29738843]; CYP1A2 [PMID 12814970, 21244849]; CYP2C8 [PMID 12388633, 15289789, 15606441, 18694831]; CYP2C9 [PMID 12152005, 12388633, 12464242, 15289789, 17681167, 18694831 and 1 more]; FMO3 [PMID 15286053, 16006492]; FPGS [PMID 16098483, 20072153, 25013492, 27377006, 28890383]; MPO [PMID 12388633]; MTHFR [PMID 15753437, 16098483, 19391036, 27377006, 28890383]; MTR [PMID 15753437, 16098483, 27377006, 28890383]; TCN2 [PMID 15753437, 16098483, 27377006, 28890383]; UGT1A1 [PMID 12388633, 14557274, 15843492, 15988124, 21244849]; UGT1A10 [PMID 12388633, 14557274, 15117964, 15535975, 21244849, 22265884]; UGT1A3 [PMID 12388633, 15117964, 15535975, 15843492, 15988124, 21244849]; UGT1A4 [PMID 12388633, 15843492]; UGT1A6 [PMID 12388633, 15843492]; UGT1A7 [PMID 12388633, 14557274, 15117964, 15843492, 21244849]; UGT1A8 [PMID 12388633, 14557274, 15117964, 15843492, 21244849]; UGT1A9 [PMID 12388633, 14557274, 15535975, 15843492, 15988124, 21244849]; UGT2A1 [PMID 12388633, 22265884]; UGT2B15 [PMID 12388633, 15843492]; UGT2B4 [PMID 12388633, 15843492]; UGT2B7 [PMID 8423545, 8517101, 12388633, 15535975, 15843492, 22265884].
SLC22A6 changes the state of ABCC2 [PMID 21244849, 21689630]; ACHE [PMID 15669026, 16006492]; AHR [PMID 19286049, 20436506, 21244849, 25448811, 25596134, 29738843]; AKR1C3 [PMID 12388633, 14996743]; AKT1 [PMID 16789737, 21244849]; ALB [PMID 7229910, 9353694, 9470966, 9877224, 11451446, 12388633 and 7 more]; APOB [PMID 12388633, 32535746]; APOC3 [PMID 12388633, 32535746]; APP [PMID 11700559, 12388633, 12777371]; AR [PMID 16098483, 16107550, 16857889, 17255469, 21244849, 25752796 and 4 more]; ARNT [PMID 10939628, 21244849]; AVP [PMID 3176582, 12388633, 16098483, 16133044, 27377006, 28890383]; BCHE [PMID 15669026, 16006492]; BID [PMID 9890559, 12388633, 15251863, 15489888, 15496291, 15812552 and 9 more]; CASP1 [PMID 12472777, 18403674, 18604214]; CASP3 [PMID 11005569, 11532860, 12388633, 15251863, 15496291, 15804060 and 22 more]; CASP7 [PMID 16098483, 18483502, 24967384, 27377006, 28890383]; CASP8 [PMID 12388633, 15812552, 18546268, 21244849]; CASP9 [PMID 12388633, 15804060, 16006492, 19723537, 21244849, 24299158 and 1 more]; CBR1 [PMID 21244849, 25526675]; CCL2 [PMID 11230753, 12388633, 12472777, 16098483, 19158351, 20816778 and 6 more]; CCL3 [PMID 12388633, 21244849, 21913898, 36416909]; CCL4 [PMID 12388633, 21913898]; CCND1 [PMID 11756231, 12388633]; CHEK1 [PMID 16098483, 22484375, 27377006, 28890383].
SLC22A6 changes the state of CNR2 [PMID 12388633, 17397826]; COMT [PMID 21244849, 30684530]; CREB1 [PMID 16098483, 25575725, 27377006, 28890383]; CSF2 [PMID 10645887, 21244849]; CTNNB1 [PMID 11756231, 12388633]; CXCL10 [PMID 12388633, 21913898]; CXCL12 [PMID 20549624, 21244849]; CXCL8 [PMID 8969274, 12065299, 12388633, 15251863, 15496291, 16006492 and 9 more]; CYP1A1 [PMID 19286049, 21244849, 25448811, 25596134, 29738843]; CYP1B1 [PMID 21053930, 21244849]; CYP2C9 [PMID 12388633, 15039296]; DHFR [PMID 16098483, 27377006, 28890383, 34953855]; DNMT3B [PMID 21244849, 30684530]; E2F1 [PMID 16098483, 22484375, 27377006, 28890383]; EDN1 [PMID 10939628, 12388633, 16133044, 21244849, 23640862, 25448811 and 1 more]; ELAVL1 [PMID 12388633, 18056468]; EP300 [PMID 21244849, 30684530]; EPOR [PMID 19643159, 26136230]; ERBB4 [PMID 12388633, 12777371]; ESR1 [PMID 9048584, 9751507, 10397250, 10964929, 11162928, 11368622 and 38 more]; ESR2 [PMID 9751507, 10964929, 11368622, 11502892, 11518614, 11861976 and 15 more]; ESRRA [PMID 14638870, 15955695, 16515477, 21244849]; ESRRB [PMID 14638870, 21244849]; ESRRG [PMID 14638870, 21244849]; FN1 [PMID 12388633, 16320596].
SLC22A6 changes the state of GPER1 [PMID 17088055, 21244849]; GREB1 [PMID 21244849, 23019147]; H1-3 [PMID 21244849, 27156127]; HAVCR1 [PMID 25448811, 29738843]; HDAC1 [PMID 21244849, 30684530]; HIF1A [PMID 10939628, 21244849]; HPGD [PMID 12388633, 25526675]; HRH2 [PMID 32359, 81467, 434259, 1527233, 1912125, 2404434 and 44 more]; HSP90AB2P [PMID 21244849, 27156127]; IFNG [PMID 16098483, 16321374, 27377006, 28890383]; IL10 [PMID 12388633, 15135802]; IL12A [PMID 11752121, 16006492]; IL12B [PMID 11752121, 12388633, 16006492, 36416909]; IL13 [PMID 16098483, 27377006, 27605418, 28890383]; IL19 [PMID 24714768, 25448811, 29738843]; IL1B [PMID 9890559, 10388637, 10393680, 10772282, 12388633, 12472777 and 10 more]; IL1RN [PMID 12169827, 12388633, 12472777, 36850003]; IL2 [PMID 12388633, 15135802, 16098483, 16321374, 27377006, 28890383]; IL4 [PMID 11238116, 12388633, 15135802]; IL6 [PMID 10388637, 10393680, 10772282, 12388633, 12472777, 15379866 and 13 more]; INS [PMID 10909992, 12388633]; JUND [PMID 21244849, 23019147]; KAT2B [PMID 16098483, 22484375, 27377006, 28890383]; KEAP1 [PMID 11909699, 12388633]; KHDRBS2 [PMID 21244849, 27156127].
SLC22A6 changes the state of KMT2A [PMID 17468513, 21244849]; KRT78 [PMID 21244849, 27156127]; LDLR [PMID 10395027, 12388633]; MBD2 [PMID 21244849, 30684530]; MMP2 [PMID 11855680, 16598420, 17267227, 21244849]; NCOA1 [PMID 10964929, 21244849, 23383871, 27156127, 29688519]; NCOA2 [PMID 10964929, 15084758, 21244849, 23583298]; NCOA3 [PMID 21244849, 27156127]; NELFE [PMID 21244849, 27156127]; NFE2L2 [PMID 11909699, 12388633]; NFKB1 [PMID 10602496, 12065299, 12388633, 15251863, 15489888, 15496291 and 2 more]; NGFR [PMID 12388633, 18056468]; NR1H3 [PMID 21244849, 23352501]; NR1I2 [PMID 16054614, 16857889, 17255469, 21115097, 21244849, 33049310]; NR3C1 [PMID 21244849, 25136773]; NRIP1 [PMID 21244849, 23383871]; PABPN1 [PMID 12388633, 16239242]; PARP1 [PMID 11532860, 12388633, 12472777, 12663503, 12791511, 15804060 and 18 more]; PGR [PMID 16098483, 25752796, 27377006, 28890383]; PNRC1 [PMID 14638870, 21244849]; PPARA [PMID 9013583, 12388633]; PPARG [PMID 9013583, 12388633]; PRL [PMID 7878608, 16006492]; PRNP [PMID 10903871, 11855680]; PTGDR2 [PMID 12388633, 15528449, 16256979].
SLC22A6 changes the state of PTGS1 [PMID 9146894, 12388633]; PTGS2 [PMID 9146894, 12388633]; PTK2 [PMID 10192188, 11005569, 11043455, 11403899, 11697818, 12388633 and 42 more]; PYCARD [PMID 12472777, 29960001]; RB1 [PMID 16098483, 22484375, 27377006, 28890383]; RELA [PMID 10602496, 12065299, 12388633, 15251863, 15489888, 15496291 and 2 more]; RPS20 [PMID 21244849, 27156127]; RXRA [PMID 21244849, 21689630]; SERPINE1 [PMID 12388633, 14534369, 16320596, 21244849]; SHBG [PMID 11792437, 15556074, 21244849, 25349334]; SLC15A1 [PMID 12388633, 21147219]; SOD2 [PMID 16098483, 25575725, 27377006, 28890383]; SP1 [PMID 17088408, 21244849]; SULT2A1 [PMID 21244849, 23352501]; TCF7L2 [PMID 11756231, 12388633]; TGFB1 [PMID 12472777, 19643159, 20696222, 27542954]; THRA [PMID 21244849, 29688519]; THRB [PMID 16857889, 17255469, 21244849, 27410513, 29688519]; TMEM205 [PMID 21244849, 27156127]; TNF [PMID 9281604, 9890559, 10772282, 12388633, 15379866, 16098483 and 10 more]; TNFRSF11B [PMID 15593184, 16098483, 27377006, 28890383]; TP53 [PMID 12388633, 25448811, 25596134, 29738843]; TSC22D3 [PMID 21244849, 25136773]; TSPYL5 [PMID 21244849, 27156127]; VDR [PMID 17088408, 21244849].
SLC22A6 changes the state of VEGFA [PMID 12388633, 12912967, 18252963, 21244849].
SLC22A6 is affected by 4,4'-diisothiocyano-trans-stilbene-2,2'-disulfonic acid [PMID 12472777]; 4,4'-sulfonyldiphenol [PMID 27989701]; 9-[2-(phosphonomethoxy)ethyl]guanine [PMID 23856525]; D-gluconic acid [PMID 12472777]; N-methyl-4-phenylpyridinium [PMID 15496291]; Obtusifolin [PMID 29045746]; PhIP [PMID 28629854]; Resveratrol [PMID 23557933, 27377006]; Rhein [PMID 28890383]; Tenofovir [PMID 23856525]; acetylsalicylic acid [PMID 12388633]; adefovir [PMID 23856525]; adipic acid [PMID 12606766, 15284288]; aflatoxin B1 [PMID 30157460]; amitriptyline [PMID 21561794]; anti-inflammatory agent; aristolochic acid A [PMID 19643159]; aurantio-obtusin [PMID 29045746]; baicalein [PMID 32159797]; benzbromarone [PMID 12472777]; benzo[a]pyrene [PMID 27901495, 31830554]; benzylpenicillin [PMID 11602689]; bisphenol A [PMID 27989701]; bisphenol F [PMID 27989701]; bromosulfophthalein [PMID 11602689].
SLC22A6 is affected by cadmium dichloride [PMID 12160620]; cefaclor [PMID 16098483]; cefaloridine [PMID 16098483]; cefdinir [PMID 16098483]; cefoselis sulfate [PMID 16098483]; cefotiam [PMID 16098483]; ceftibuten [PMID 16098483]; ceftizoxime [PMID 16098483]; chloride salt [PMID 17353191]; chlorpyrifos-methyl [PMID 21561794]; chrysophanol [PMID 29045746]; cimetidine [PMID 15496291]; clothianidin [PMID 31364238]; cyazofamid [PMID 32003934]; diazepam [PMID 21561794]; diclofenac [PMID 12388633]; doxycycline [PMID 11855680]; emodin [PMID 29045746]; fenitrothion [PMID 21561794]; glutarate [PMID 12472777, 12606766, 15200431]; glutaric acid [PMID 15284288, 19643159, 28629854]; ibuprofen [PMID 12388633]; indometacin [PMID 12388633]; ketoprofen [PMID 12388633]; linoleic acid [PMID 29045746].
SLC22A6 is affected by linolenic acid [PMID 29045746]; luteolin [PMID 32159797]; malathion [PMID 21561794]; mefenamic acid [PMID 12388633]; mianserin [PMID 21561794]; minocycline [PMID 11855680]; naproxen [PMID 12388633]; oxytetracycline [PMID 11855680]; p-aminohippuric acid [PMID 12472777, 12606766, 15200431, 15284288, 15496291, 17255469]; paracetamol [PMID 12388633, 22230336]; phenacetin [PMID 12388633]; piroxicam [PMID 12388633]; probenecid [PMID 11602689, 12472777, 12606766, 21561794, 23856525, 27989701 and 7 more]; pyrazine-2-carboxylic acid [PMID 12472777]; quercetin [PMID 19605544, 23856525, 32159797]; salicylates [PMID 12472777]; salicylic acid [PMID 12388633]; sodium arsenite [PMID 28589171]; succinic acid [PMID 36958672]; sulindac [PMID 12388633]; taurocholic acid [PMID 11602689]; tetracycline [PMID 11855680]; triazolam [PMID 21561794]; wedelolactone [PMID 32159797]; wogonin [PMID 32159797].